Cul7: innate immunity interactions
Curated in InnateDB. Organism: Mus musculus.

- Complex of 3 interactors (physical association). anti tag coimmunoprecipitation, fibroblast, embryonic fibroblast cell line, PMID 16880526
- Cul1 interacts with Cul7 (physical association). anti tag coimmunoprecipitation, fibroblast, embryonic fibroblast cell line, PMID 16880526; affinity chromatography technology, PMID 16880526
- Fbxw8 interacts with Cul7 (physical association). coimmunoprecipitation, stem cell, embryonic stem cell, PMID 16880526; anti tag coimmunoprecipitation, fibroblast, embryonic fibroblast cell line, PMID 16880526; affinity chromatography technology, PMID 16880526
- Rbx1 interacts with Cul7 (physical association). anti tag coimmunoprecipitation, fibroblast, embryonic fibroblast cell line, PMID 16880526; affinity chromatography technology, PMID 16880526
- Skp1a interacts with Cul7 (physical association). anti tag coimmunoprecipitation, fibroblast, embryonic fibroblast cell line, PMID 16880526; affinity chromatography technology, PMID 16880526